Life cycle of hepatitis E virus (HEV)
Hepatitis E Virus Genome Structure and Replication Strategy. Scott P. Kenney, et al. Cold Spring Harb Perspect Med. 2019 Jan;9(1):a031724. PMC6314074, F3

Life cycle of hepatitis E virus (HEV). (1) Nonenveloped HEV virions bind to cellular receptors. Heparin sulfate proteoglycans (HSPGs) and heat shock cognate protein 70 (HSC70) are thought to be the attachment receptors for HEV but more research is required to determine the entry receptors for HEV. Once bound to the cell, virions are taken into the cell through a dynamin-2, clathrin, and cholesterol-dependent process. (2) Quasi-enveloped HEV virions are capable of entering the cell via a clathrin-mediated pathway. This entry pathway appears to be dependent on Rab 5 and Rab7 GTPases and, unlike the unenveloped HEV virions, also requires lysosome function before uncoating within the host cell. (3) Heat shock proteins including HSP90 and Grp78 have been implicated in transporting virions to sites of genome release. (4) Once released into the cytoplasm, the positive-strand genomic RNA serves as messenger RNA (mRNA) for the translation of the open reading frame (ORF)1 nonstructural polyprotein. (5) Whether or not processing occurs for the ORF1 polyprotein remains debatable, but the viral nonstructural proteins within ORF1 transcribe the positive-sense RNA genome into a negative-strand intermediate. This step occurs at either the rough endoplasmic reticulum (RER) or RER-derived membrane vesicles and involves host proteins, including elongation initiation factors, and viral proteins, including ORF4 for genotype (gt)1 HEV replication. The subgenomic bicistronic mRNA is generated from the negative-stranded RNA and serves as messenger for translation of ORF2 and ORF3 proteins. (6) Host ribosomes translate the newly synthesized RNAs into more nonstructural proteins and the ORF2 and ORF3 proteins. (7) There are a number of unknown steps to virus assembly. ORF2 binds to viral genomic RNA and begins to multimerize. ORF3 also binds to ORF2 during transition to the plasma membrane. (8) Particles become membrane-associated likely by budding into intracellular vesicles via interaction of the ORF3 protein with host vacuolar sorting proteins such as tumor suppressor gene 101. These enveloped particles retain the trans-Golgi network protein 2 protein and CD63 on their lipid surface until particle release. (9) The plasma membrane serves as the final site for release of enveloped virions via the exosomal release pathway and is sensitive to disruption of Rab27a and Hrs. (10) At some point during transit through the host digestive system, the viral envelope is lost. HEV released into the bloodstream appears to retain its quasi-envelope, which is thought to mask the capsid shell from the host immune system.
